Pathway: archaeosine-tRNA biosynthesis
Organism: Methanopyrus kandleri (strain AV19 / DSM 6324 / JCM 9639 / NBRC 100938)

Class: tRNA modification

Member: tRNA-guanine(15) transglycosylase, gene tgtA (MK0188), UniProt Q8TYV3, EC 2.4.2.48
  guanosine(15) in tRNA + 7-cyano-7-carbaguanine = 7-cyano-7-carbaguanosine(15) in tRNA + guanine [RHEA:43164]
  Cofactors: Zn(2+)
  Evidence for the pathway: by sequence model
